Curated chemical-gene interactions, Comparative Toxicogenomics Database
Organism: Homo sapiens

The compound results in increased expression of mRNA:
- CCL11, CCL27, CXCL8, IL1B, IL2, IL3, IL5, IL6, IL7, IL9, MIF, TNF (PMID 36269090)
- CYCS, MCL1, PIK3CA, TNFRSF10B, XIAP (PMID 38901726)

The compound results in decreased expression of mRNA:
- CASP3, FADD, KRAS, MAPK8, NRAS (PMID 38901726)
- IL10, IL13, IL4 (PMID 36269090)

The compound results in increased activity of protein:
- CASP3 (PMID 38901726)

The compound results in decreased activity of protein:
- DIO1 (PMID 29228274)

The compound results in increased expression of protein:
- NFKBIA (PMID 36269090)

The compound results in decreased expression of protein:
- NOS2 (PMID 36269090)

The compound affects the activity of protein:
- NTS (PMID 23611293)

The compound results in increased phosphorylation of protein:
- RELA (PMID 36269090)

Interactions in context:
- the compound results in increased expression of and affects the localization of IKBKB protein (PMID 36269090)

Effects on cell and tissue processes:
- the compound results in increased apoptotic process, in Caco-2 Cells (PMID 38901726)
- the compound results in decreased brush border assembly, in Caco-2 Cells, Microvilli (PMID 38901726)
- [the compound results in decreased brush border assembly] which results in decreased cell-cell adhesion, in Caco-2 Cells, Microvilli (PMID 38901726)
- [[the compound results in decreased brush border assembly] which results in decreased cell-cell adhesion] which results in increased transport of fluorescein isothiocyanate dextran, in Caco-2 Cells, Microvilli (PMID 38901726)
- [the compound results in decreased brush border assembly] which results in increased transport of fluorescein isothiocyanate dextran, in Caco-2 Cells, Microvilli (PMID 38901726)
- the compound results in decreased cellular metabolic process, in Caco-2 Cells (PMID 38901726)
- the compound results in increased cellular response to DNA damage stimulus, in HCT116 Cells (PMID 19591892)
- the compound results in decreased phagocytosis, in THP-1 Cells, Macrophages (PMID 36269090)
- the compound results in increased positive regulation of apoptotic DNA fragmentation, in HeLa Cells (PMID 26778428)
- the compound results in decreased respiratory burst, in THP-1 Cells, Macrophages (PMID 36269090)
- [the compound results in decreased respiratory burst] which results in decreased abundance of Reactive Oxygen Species, in THP-1 Cells, Macrophages, Intracellular Space (PMID 36269090)
- [the compound results in decreased respiratory burst] which results in decreased expression of NOS2 protein, in THP-1 Cells, Macrophages (PMID 36269090)
- [the compound results in decreased respiratory burst] which results in decreased secretion of Nitric Oxide, in THP-1 Cells, Macrophages, Extracellular Space (PMID 36269090)

Compound: emamectin benzoate (MeSH C108024)
